MNXR117802: reaction in the MetaNetX namespace

Reaction: 8,8a-Deoxyoleandolide + O2 = oleandolide + H2O
Mass and charge balanced.
Compounds:
- 8,8a-Deoxyoleandolide (MNXM1103620; chebi:29504), C20H36O6, charge 0, SMILES C[C@@H]1[C@@H](O)[C@@H](C)C[C@@H](C)C(=O)[C@H](C)[C@@H](O)[C@@H](C)[C@@H](C)OC(=O)[C@H](C)[C@H]1O
- O2 (MNXM735438; chebi:15379), O2, charge 0, SMILES O=O
- oleandolide (MNXM5862; chebi:29658), C20H34O7, charge 0, SMILES C[C@@H]1[C@@H](O)[C@@H](C)C[C@@]2(CO2)C(=O)[C@H](C)[C@@H](O)[C@@H](C)[C@@H](C)OC(=O)[C@H](C)[C@H]1O
- H2O (WATER; mnx:WATER), H2O, charge 0, SMILES [H]O[H]
EC numbers: 1.14.13

The same reaction in each source database:
- MetaCyc RXN-12913: 8,8a-deoxyoleandolide + dioxygen => oleandolide + H2O
- ModelSEED rxn48247: O2 + 8,8a-Deoxyoleandolide = H2O + Oleandolide
